A drug

## Properties
  Formula: C192H289N47O61
  Exact mass: 4229.0957
  Mol weight: 4231.63
  Type: Peptide Modified peptide
  Sequence: (A chain) HXQGTFTSDY SKYLDERAAK DFIKWLESA (B chain) EGSGSGG (Amide bridge: A24-B7)

## Efficacy
  Glucagon-like peptide 1 (GLP-1) receptor agonist, Glucagon receptor agonist

## Targets
  GLP1R
  GCGR

## Pathways of the targets
  cAMP signaling pathway (hsa04024)
  Neuroactive ligand-receptor interaction (hsa04080)
  Insulin secretion (hsa04911)
  Glucagon signaling pathway (hsa04922)

## Class
  Antidiabetic agent
  DG02044  Hypoglycemic agent
  DG01493  GLP-1 receptor agonist
  DG03355  Oxyntomodulin analog

Name of this drug: Survodutide (USAN/INN)
KEGG drug D12898

## Classification
  Drug groups > Antidiabetic agent > DG02044  Hypoglycemic agent > DG01493  GLP-1 receptor agonist
  Drug groups > Antidiabetic agent > DG03355  Oxyntomodulin analog
  Target-based classification of drugs > G Protein-coupled receptors > Secretin receptor family > Glucagon > GLP1R
  Target-based classification of drugs > G Protein-coupled receptors > Secretin receptor family > Glucagon > GCGR

## Comment
  Treatment of obesity and non-alcoholic steatohepatitis (NASH)

## Cross-references
  CAS: 2805997-46-8
  PubChem: 497621311
